Organism: Saccharomyces cerevisiae S288C
Source: YMDB

## Proteins
Hexaprenyldihydroxybenzoate methyltransferase, mitochondrial (COQ3, YOL096C, P27680)

## Metabolites
Ubiquinone Q1; Chorismate; 4-Hydroxyphenylpyruvic acid; 2-Hexaprenyl-6-methoxy-1,4-benzoquinone; Geranyl-PP; L-Tyrosine; 2-hexaprenyl-6-methoxy-3-methyl-1,4-benzoquinone; 2-hexaprenyl-6-methoxyphenol; 3-(4-hydroxyphenyl)lactic acid; 3-Hexaprenyl-4-hydroxybenzoic acid; 3-Hexaprenyl-4,5-dihydroxybenzoic acid; 3-Hexaprenyl-4-hydroxy-5-methoxybenzoic acid; 4-Hydroxybenzoic acid; 4-hydroxybenzoyl-CoA; 4-Coumaroyl-CoA; trans-4-Coumaric acid; nonaprenyl diphosphate; nonaprenyl 4-hydroxybenzoate; hexaprenyl diphosphate; octaprenyl diphosphate; Ubiquinone-6; geranyl diphosphate; 2-hexaprenyl-5-hydroxy-6-methoxy-3-methyl-1,4-benzoquinone; all-trans-nonaprenyl diphosphate; all-trans-Hexaprenyl diphosphate; (4-hydroxyphenyl)pyruvic acid; trans-4-Coumarate; 3-(4-hydroxyphenyl)lactate; 4-Hydroxybenzoate; 3-(4-hydroxyphenyl)pyruvate; Ubiquinone 6

Pathway: Ubiquinone and other terpenoid-quinone biosynthesis